Caption: Purine metabolic pathway in animals, plants, and microorganisms, including the novel route. The route in black was cited from KEGG (Kyoto Encyclopedia of Genes and Genomes). New metabolites and routes are indicated in red (published results). Hypothetic or unpublished routes, metabolites, and enzymes are described in blue.
Paper: Are fairy chemicals a new family of plant hormones?. Hirokazu KAWAGISHI. Proc Jpn Acad Ser B Phys Biol Sci. 2019 Jan 11;95(1):29-38. PMC6395780, F7
Pathway figure: Are fairy chemicals a new family of plant hormones?
